ModelSEED biochemistry: compounds

N-Methylphenylethanolamine (cpd02328): formula C9H14NO, charge 1, mass 152.0; SMILES C[NH2+]CC(O)c1ccccc1; InChIKey ZCTYHONEGJTYQV-UHFFFAOYSA-O; synonyms (2-hydroxy-2-phenylethyl)(methyl)azanium; 2-hydroxy-N-methyl-2-phenylethanaminium; N-methylphenylethanolaminium cation; N-methylphenylethanolaminium(1+); alpha-[(Methylamino)methyl]-benzyl alcohol; KEGG C03711; MetaCyc N-METHYLPHENYLETHANOLAMINE; ChEBI 57946; reaction: S-Adenosyl-L-methionine + Phenylethanolamine <=> S-Adenosyl-homocysteine + H+ + N-Methylphenylethanolamine (rxn02833)
L-Ornithuric acid (cpd02329): formula C19H19N2O4, charge -1, mass 339.0; SMILES O=C(NCCC[C@H](NC(=O)c1ccccc1)C(=O)[O-])c1ccccc1; InChIKey NTRBNFOLBJWRAO-INIZCTEOSA-M; synonyms (2S)-2,5-bis(benzoylamino)pentanoate; L-ornithurate; N(2),N(5)-dibenzoyl-L-ornithinate; N(2),N(5)-dibenzoyl-L-ornithinate anion; N(2),N(5)-dibenzoyl-L-ornithine; N2,N5-Dibenzoyl-L-ornithine; N2,N5-dibenzoyl-L-ornithine; KEGG C03712; MetaCyc CPD-430; ChEBI 57722; reaction: Ornithine + 2 Benzoyl-CoA <=> 2 CoA + 2 H+ + L-Ornithuric acid (rxn00464)
Oxaloacetate 4-methyl ester (cpd02330): formula C5H5O5, charge -1, mass 145.0; SMILES COC(=O)CC(=O)C(=O)[O-]; InChIKey MAIRDOOJJIGWBJ-UHFFFAOYSA-M; synonyms 4-methoxy-2,4-dioxobutanoate; oxaloacetate 4-methyl ester anion; oxaloacetate 4-methyl ester(1-); KEGG C03716; MetaCyc CPD-521; ChEBI 57927; reaction: H2O + Oxaloacetate 4-methyl ester <=> Oxaloacetate + H+ + Methanol (rxn00845)
Streptomycin 3''-phosphate (cpd02337): formula C21H41N7O15P, charge 1, mass 663.0; SMILES C[NH2+][C@@H]1[C@H](O[C@H]2[C@H](O[C@H]3[C@H](O)[C@@H](O)[C@H]([NH+]=C(N)N)[C@@H](O)[C@@H]3[NH+]=C(N)N)O[C@@H](C)[C@]2(O)C=O)O[C@@H](CO)[C@H](O)[C@H]1OP(=O)([O-])[O-]; InChIKey BFUAJTIVTIKBSB-GOUKQLAUSA-O; synonyms [2-deoxy-2-(methylazaniumyl)-3-O-phosphonato-alpha-L-glucopyranosyl]-(1->2)-[5-deoxy-3-C-formyl-alpha-L-lyxofuranosyl]-(1->4)-{N',N'''-[(1,3,5/2,4,6)-2,4,5,6-tetrahydroxycyclohexane-1,3-diyl]diguanidinium}; streptomycin 3''-phosphate cation; KEGG C03731; MetaCyc CPD-512; ChEBI 57482; reaction: ATP + Streptomycin <=> ADP + H+ + Streptomycin 3''-phosphate (rxn01595)
alpha-D-Hexose 6-phosphate (cpd02340): formula C6H11O9P, charge -2, mass 259.0; SMILES O=P([O-])([O-])OCC1O[C@H](O)C(O)C(O)C1O; InChIKey NBSCHQHZLSJFNQ-IHVYINHVSA-L; KEGG C03735; reaction: alpha-D-Hexose 1-phosphate <=> alpha-D-Hexose 6-phosphate (rxn02379)
alpha-D-Xylose 1-phosphate (cpd02342): formula C5H9O8P, charge -2, mass 229.0; SMILES O=P([O-])([O-])O[C@H]1OC[C@@H](O)[C@H](O)[C@H]1O; InChIKey ILXHFXFPPZGENN-KKQCNMDGSA-L; synonyms 1-O-phosphono-alpha-D-xylopyranose; alpha-D-xylopyranose 1-phosphate; alpha-D-xylose 1-phosphate dianion; KEGG C03737; MetaCyc CPD-490; ChEBI 57559; reaction: UTP + H+ + alpha-D-Xylose 1-phosphate <=> PPi + UDP-xylose (rxn01074)
trans-1,2-Cyclohexanediol (cpd02344): formula C6H12O2, charge 0, mass 116.0; SMILES O[C@@H]1CCCC[C@H]1O; InChIKey PFURGBBHAOXLIO-PHDIDXHHSA-N; synonyms trans-cyclohexane-1,2-diol; rel-(1R,2R)-cyclohexane-1,2-diol; trans-1,2-Dihydroxycyclohexane; trans-Cyclohexane-1,2-diol; KEGG C03739; MetaCyc TRANS-CYCLOHEXANE-12-DIOL; ChEBI 16931; reaction: NAD + trans-1,2-Cyclohexanediol <=> NADH + H+ + 2-Hydroxycyclohexan-1-one (rxn02348)
1,2,3,5-Tetrahydroxybenzene (cpd02347): formula C6H6O4, charge 0, mass 142.0; SMILES Oc1cc(O)c(O)c(O)c1; InChIKey RDJUHLUBPADHNP-UHFFFAOYSA-N; synonyms benzene-1,2,3,5-tetrol; KEGG C03743; MetaCyc 1235-TETRAHYDROXYBENZENE; ChEBI 16746
2-Chloro-1,4-naphthoquinone (cpd02352): formula C10H5ClO2, charge 0, mass 192.0; SMILES O=C1C=C(Cl)C(=O)c2ccccc21; InChIKey CCTJHVLTAJTPBV-UHFFFAOYSA-N; KEGG C03753; MetaCyc CPD-19396
2-Methylpropionyl phosphate (cpd02353): formula C4H7O5P, charge -2, mass 167.0; SMILES CC(C)C(=O)OP(=O)([O-])[O-]; InChIKey NFNSOHPYYIZPLS-UHFFFAOYSA-L; synonyms 2-Methylpropanoyl phosphate; 2-methylpropanoyl phosphate; 2-methylpropanoyl phosphate dianion; isobutyryl phosphate; isobutyryl phosphate dianion; isobutyryl phosphate(2-); KEGG C03754; MetaCyc ISOBUTANOATE-P; ChEBI 58131; reaction: ATP + Isobutyrate <=> ADP + 2-Methylpropionyl phosphate (rxn02812)
3'-Deoxydihydrostreptomycin (cpd02354): formula C21H44N7O11, charge 3, mass 570.0; SMILES C[NH2+][C@@H]1[C@H](O[C@H]2[C@H](O[C@H]3[C@H](O)[C@@H](O)[C@H]([NH+]=C(N)N)[C@@H](O)[C@@H]3[NH+]=C(N)N)O[C@@H](C)[C@@H]2CO)O[C@@H](CO)[C@H](O)[C@H]1O; InChIKey RUQATQQNXCPTLL-PQMJGINDSA-Q; KEGG C03755
3'-Nucleoside monophosphate (cpd02355): formula C5H9O7PR, charge -1, mass 213.0
3,4-Dihydroxymandelonitrile (cpd02356): formula C8H7NO3, charge 0, mass 165.0; SMILES N#CC(O)c1ccc(O)c(O)c1; InChIKey CRISWXPNFWRXSH-UHFFFAOYSA-N; KEGG C03757
3-Imidazole-2-oxopropanoate (cpd02359): formula C6H6N2O3, charge 0, mass 153.0; SMILES O=C([O-])C(=O)Cn1cc[nH+]c1; InChIKey TZKAUGKXAWURCX-UHFFFAOYSA-N; KEGG C03762
4-Oxocyclohexanecarboxylate (cpd02363): formula C7H9O3, charge -1, mass 141.0; SMILES O=C1CCC(C(=O)[O-])CC1; InChIKey OWLXUYGCLDGHJJ-UHFFFAOYSA-M; synonyms 4-carboxycyclohexanone; 4-ketocyclohexanecarboxylate; 4-oxocyclohexane-1-carboxylic acid; KEGG C03767; MetaCyc 4-OXOCYCLOHEXANECARBOXYLATE; ChEBI 15777; reaction: NAD + trans-4-Hydroxycyclohexanecarboxylate <=> NADH + H+ + 4-Oxocyclohexanecarboxylate (rxn02999)
7-Hydroxycholest-4-en-3-one (cpd02366): formula C27H44O2, charge 0, mass 400.0
N-Acetyl-D-mannosaminolactone (cpd02367): formula C8H13NO6, charge 0, mass 219.0; SMILES CC(=O)N[C@@H]1C(=O)O[C@H](CO)[C@@H](O)[C@@H]1O; InChIKey NELQYZRSPDCGRQ-XZBKPIIZSA-N; KEGG C03776
Bis-4-nitrophenyl phosphate (cpd02368): formula C12H8N2O8P, charge -1, mass 339.0; SMILES O=[N+]([O-])c1ccc(OP(=O)([O-])Oc2ccc([N+](=O)[O-])cc2)cc1; InChIKey MHSVUSZEHNVFKW-UHFFFAOYSA-M; synonyms BNPP; Bis(4-nitrophenyl)phosphate; bis(4-nitrophenyl) phosphate; bis(p-nitrophenyl) phosphate; di-p-nitrophenyl phosphate; KEGG C03779; MetaCyc BIS-P-NITROPHENOLPHOSPHATE; reaction: H2O + Bis-4-nitrophenyl phosphate => H+ + PNP + 4-Nitrophenyl phosphate (rxn25985)
D-(1-Aminoethyl)phosphonate (cpd02369): formula C2H7NO3P, charge -1, mass 124.0; SMILES C[C@H]([NH3+])P(=O)([O-])[O-]; InChIKey UIQSKEDQPSEGAU-UWTATZPHSA-M; synonyms D-(1-Aminoethyl)phosphonic acid; [(R)-1-aminoethyl]phosphonate; KEGG C03782; MetaCyc CPD-19241; reaction: Acetyl-CoA + D-(1-Aminoethyl)phosphonate => CoA + [(1R)-1-acetamidoethyl]phosphonate (rxn45428)
N-(Carboxymethyl)-D-alanine (cpd02373): formula C5H8NO4, charge -1, mass 146.0; SMILES C[C@@H]([NH2+]CC(=O)[O-])C(=O)[O-]; InChIKey XYUPSBLFPTWJLC-GSVOUGTGSA-M; synonyms (2R)-2-[(carboxylatomethyl)ammonio]propanoate; (2R)-2-[(carboxylatomethyl)azaniumyl]propanoate; N-(carboxylatomethyl)-D-alanine anion; N-(carboxylatomethyl)-D-alanine(1-); Strombine; strombine; KEGG C03790; MetaCyc CPD-312; ChEBI 57773; reaction: H2O + NAD + N-(Carboxymethyl)-D-alanine <=> NADH + Pyruvate + Glycine + H+ (rxn00271)
N6-Methyl-2'-deoxyadenosine (cpd02376): formula C11H15N5O3, charge 0, mass 265.0; SMILES CNc1ncnc2c1ncn2[C@H]1C[C@H](O)[C@@H](CO)O1; InChIKey DYSDOYRQWBDGQQ-XLPZGREQSA-N; KEGG C03795
Oleandomycin 2'-O-phosphate (cpd02377): formula C35H61NO15P, charge -1, mass 766.0; SMILES CO[C@H]1C[C@H](O[C@H]2[C@H](C)[C@@H](O[C@@H]3O[C@H](C)C[C@H]([NH+](C)C)[C@H]3OP(=O)([O-])[O-])[C@@H](C)C[C@@]3(CO3)C(=O)[C@H](C)[C@@H](O)[C@@H](C)[C@@H](C)OC(=O)[C@@H]2C)O[C@@H](C)[C@@H]1O; InChIKey XGECXLDCKVMKRN-KPBLUZLMSA-M; synonyms (3R,5R,6S,7R,8R,11R,12S,13R,14S,15S)-6-hydroxy-5,7,8,11,13,15-hexamethyl-4,10-dioxo-14-[3,4,6-trideoxy-3-(dimethylazaniumyl)-2-O-phosphonato-beta-D-xylo-hexopyranosyloxy]-1,9-dioxaspiro[2.13]hexadec-12-yl 2,6-dideoxy-3-O-methyl-alpha-L-arabino-hexopyranoside; oleandomycin 2'-O-phosphate anion; KEGG C03796; MetaCyc OLEANDOMYCIN-2-O-PHOSPHATE; ChEBI 57607; reaction: ATP + Romicil <=> ADP + H+ + Oleandomycin 2'-O-phosphate (rxn02682)
Ribonucleoside triphosphate (cpd02379): formula C5H9O13P3R, charge -3, mass 371.0; SMILES *[C@@H]1O[C@H](COP(=O)([O-])OP(=O)([O-])OP(=O)([O-])O)[C@@H](O)[C@H]1O; KEGG C03802; reaction: H2O + 2'-Deoxyribonucleoside triphosphate + trdox <=> Ribonucleoside triphosphate + trdrd (rxn06648)
S-Methyl-1-thio-D-glycerate (cpd02380): formula C4H8O3S, charge 0, mass 136.0; SMILES CSC(=O)[C@H](O)CO; InChIKey OKHCZJYTWZIFMC-GSVOUGTGSA-N; synonyms (2R)-S-methyl-1-thioglycerate; (2R)-2,3-dihydroxy-1-methylsulfanyl-propan-1-one; 2,3-dihydroxy-1-methylsulfanyl-propan-1-one; S-methyl D-thioglycerate; S-methyl (2R)-2,3-dihydroxypropanethioate; KEGG C03804; MetaCyc S-METHYL-1-THIO-D-GLYCERATE; ChEBI 17163; reaction: H2O + S-Methyl-3-phospho-1-thio-D-glycerate => Phosphate + S-Methyl-1-thio-D-glycerate (rxn03002)
Stearoylglycerone phosphate (cpd02381): formula C21H39O7P, charge -2, mass 435.0; SMILES CCCCCCCCCCCCCCCCCC(=O)OCC(=O)COP(=O)([O-])[O-]; InChIKey GTPATKZCXDKGQS-UHFFFAOYSA-L; synonyms 1-octadecanoylglycerone 3-phosphate; 1-octadecanoylglycerone 3-phosphate(2-); 2-oxo-3-(stearoyloxy)propyl phosphate; 3-(octadecanoyloxy)-2-oxopropyl phosphate; KEGG C03805; ChEBI 83203; reaction: Hexadecanol + Stearoylglycerone phosphate <=> H+ + ocdca + 1-O-hexadecylglycerone 3-phosphate (rxn51233)
alpha-D-Glucose 3-phosphate (cpd02382): formula C6H11O9P, charge -2, mass 259.0; SMILES O=P([O-])([O-])O[C@@H]1[C@@H](O)[C@@H](O)O[C@H](CO)[C@H]1O; InChIKey JZWRCHGIQIXEPB-TVIMKVIFSA-L; KEGG C03811
2,6-Dichloroindophenol sodium salt (cpd02384): formula C12H7Cl2NNaO2, charge 1, mass 23.0; SMILES O=C1C(Cl)=CC(=Nc2ccc(O)cc2)C=C1Cl.[Na+]; InChIKey CVSUAFOWIXUYQA-UHFFFAOYSA-N; synonyms 2,6-Dichlorophenolindophenol sodium salt; KEGG C03822
2-Dehydro-3-deoxy-D-xylonate (cpd02386): formula C5H7O5, charge -1, mass 147.0; SMILES O=C([O-])C(=O)C[C@H](O)CO; InChIKey UQIGQRSJIKIPKZ-VKHMYHEASA-M; synonyms (4S)-4,5-Dihydroxy-2-oxopentanoate; (4S)-4,5-dihydroxy-2-oxopentanoate; 2-Dehydro-3-deoxy-D-arabinonate; 2-Dehydro-3-deoxy-D-pentonate; 2-dehydro-3-deoxy-D-arabinonate; 2-dehydro-3-deoxy-D-pentonate; 2-keto-3-deoxy-D-arabinonate; 2-keto-3-deoxy-D-pentonate; KEGG C00684, C03826; MetaCyc 2-DH-3-DO-D-ARABINONATE; ChEBI 16699; obsolete
2-Deoxystreptamine phospahte (cpd02388): formula C6H15N2O6P, charge 0, mass 243.0; SMILES [NH3+][C@@H]1C[C@H]([NH3+])[C@@H](O)[C@H](OP(=O)([O-])[O-])[C@H]1O; InChIKey LUFBHSYJRTVRIJ-JDCCYXBGSA-N; KEGG C03828
2S,5S-Methionine sulfoximine (cpd02389): formula C5H12N2O3S, charge 0, mass 180.0; SMILES CS(=N)(=O)CC[C@H]([NH3+])C(=O)[O-]; InChIKey SXTAYKAGBXMACB-AQPAIEDISA-N; synonyms (R-(R*,S*))-S-(3-Amino-3-carboxypropyl)-S-methylsulphoximide; KEGG C03829
3,4-Dehydro-6-hydroxymellein (cpd02390): formula C10H8O4, charge 0, mass 192.0; SMILES Cc1cc2cc(O)cc(O)c2c(=O)o1; InChIKey OHHKDUWFPNAEHQ-UHFFFAOYSA-N; KEGG C03830
3,5,3'-Triiodothyropyruvate (cpd02391): formula C15H8I3O5, charge -1, mass 649.0; SMILES O=C([O-])C(=O)Cc1cc(I)c(Oc2ccc(O)c(I)c2)c(I)c1; InChIKey UZLGNJCPGBOQIB-UHFFFAOYSA-M; synonyms 3-[4-(4-Hydroxy-3-iodophenoxy)-3,5-diiodophenyl]-2-oxopropanoate; 3-[4-(4-hydroxy-3-iodophenoxy)-3,5-diiodophenyl]-2-oxopropanoate; KEGG C03832; MetaCyc CPD-176; ChEBI 58403; reaction: 2-Oxoglutarate + T3 <=> L-Glutamate + 3,5,3'-Triiodothyropyruvate (rxn02778)
3beta-Hydroxy-delta5-steroid (cpd02392): formula C19H30O, charge 0, mass 274.0; SMILES CC12CCCC1C1CC=C3C[C@@H](O)CCC3(C)C1CC2; InChIKey LYFPAZBMEUSVNA-QWEMWOLJSA-N; KEGG C03836; reaction: NAD + 3beta-Hydroxy-delta5-steroid <=> NADH + H+ + 3-Oxo-delta5-steroid (rxn02272)
4-Methylumbelliferyl acetate (cpd02393): formula C12H10O4, charge 0, mass 218.0; SMILES CC(=O)Oc1ccc2c(C)cc(=O)oc2c1; InChIKey HXVZGASCDAGAPS-UHFFFAOYSA-N; synonyms 4-methyl-2-oxo-2H-chromen-7-yl acetate; 4-methyl-7-acetyloxy coumarin; 7-(Acetyloxy)-4-methyl-2-benzopyrone; 7-(acetyloxy)-4-methyl-2H-1-benzopyran-2-one; 7-Acetoxy-4-methylcoumarin; 7-acetoxy-4-methylchromen-2-one; beta-Methylumbelliferyl acetate; KEGG C03837; MetaCyc CPD-181; ChEBI 17763; reaction: H2O + 4-Methylumbelliferyl acetate => Acetate + H+ + Hymecromone (rxn02892)